One marker is not enough for designate one cell as cancer stem cell
Road to stemness in hepatocellular carcinoma. Teresita NJ Flores-Téllez, et al. World J Gastroenterol. 2017 Oct 7;23(37):6750-6776. PMC5645611, F1

One marker is not enough for designate one cell as cancer stem cell. Some markers are reported as representative of HCSCs (CD133, CD13, CD90, CD24, CD44, EpCAM, OV6 and activity of the ALDH family) nevertheless there are main signaling pathways dictating the stemness state. OV6 structure and function is still unknown. Properties or characteristics related of every HCSC marker are listed besides each marker (self-renew, chemoresistence, quiescence, tumorgenicity, etc). Gray lines with double arrows indicate correlation in expression (i.e. Notch and CD90, CD133 and CD13 are overexpressed in the same CSCs population). Straight lines indicate that the molecule or pathway affects directly another molecule or pathway (i.e. CD44 affects directly TGF-β pathway, and TGF-β pathway affects directly AKT/GSK pathway). Doted line indicates that it affects indirectly the molecule or pathway (i.e., CD133 expression affects IL-8/CXCL1 via MAPK/ERK indirect activation).

Automatic matches of the figure's words to Homo sapiens gene names (unchecked): CTNNB1, EPCAM, CD24, CD44
